A compound

## Properties
Formula: C14H9N4O5. Na
Exact mass: 336.0471
Mol weight: 336.2348

This compound is Dantrolene sodium anhydrous.
KEGG compound C07933

## Cross-references
CAS: 14663-23-1
PubChem: 10135
ChEBI: 4318
NIKKAJI: J21.201F
